SNRPA: pathway-derived functional interactions
Reactome functional interaction network. Organism: Homo sapiens.

SNRPA acts on [catalysis, same complex, shared input] CCAR1, CDC40, CHERP, DDX42, DDX46, DHX15, DNAJC8, PHF5A, PPP1R8, PUF60, RBM17, RBM5, SF3A1, SF3A2, SF3A3, SF3B1, SF3B2, SF3B3, SF3B4, SF3B5, SF3B6, SMNDC1, SNRPA1, SNRPB2, SNRPN, TCERG1, U2SURP.
SNRPA acts on [catalysis, shared input] ACIN1, BUD13, MFAP1, PNN, PQBP1, PRPF38A, RBMX2, RNPS1, SAP18, SNIP1, UBL5, WBP11, WBP4, ZMAT2.
SNRPA acts on and is acted on by [catalysis, same complex, shared input] SNRPB, SNRPD1, SNRPD2, SNRPD3, SNRPE, SNRPF, SNRPG.
SNRPA is acted on by [expression control] E2F1.
SNRPA is functionally linked, without direction, to [same complex, shared input] ALYREF, DDX23, DDX39B, DDX5, DHX9, EFTUD2, FUS, GTF2F1, GTF2F2, HNRNPA1, HNRNPA2B1, HNRNPA3, HNRNPC, HNRNPD, HNRNPF, HNRNPH1, HNRNPH2, HNRNPK, HNRNPL, HNRNPM, HNRNPR, HNRNPU, HTATSF1, IK, LSM2, LSM3, LSM4, LSM5, LSM6, LSM7, LSM8, LUC7L3, MTREX, NCBP1, NCBP2, PCBP1, PCBP2, POLR2A, POLR2B, POLR2C, POLR2D, POLR2E, POLR2F, POLR2G, POLR2H, POLR2I, POLR2J, POLR2K, POLR2L, PPIH, PRP4K, PRPF3, PRPF31, PRPF4, PRPF40A, PRPF6, PRPF8, PTBP1, RBM10, RBM25, RBM39, RBM42, RBM7, RBMX, SART1, SF1, SMU1, SNRNP200, SNRNP27, SNRNP40, SNU13, SRRM1, SRRM2, SRRT, SRSF1, SRSF10, SRSF11, SRSF12, SRSF2, SRSF3, SRSF4, SRSF5, SRSF6, SRSF7, SRSF8, SRSF9, SUGP1, TRA2B, TXNL4A, U2AF1, U2AF1L4, U2AF2, USP39, YBX1.
SNRPA is functionally linked, without direction, to [same complex] SNRNP70, SNRPC.